ARIH1: pathway-derived functional interactions
Reactome functional interaction network. Organism: Homo sapiens.

ARIH1 acts on [catalysis, same complex, shared input] ISG15.
ARIH1 acts on [catalysis, shared input] BECN1, EIF2AK2, FLNB, IFIT1, IRF3, JAK1, MAPK3, PLCG1, PPM1B, RIGI, STAT1, UBA7, UBE2E1, UBE2N.
ARIH1 is functionally linked, without direction, to [same complex, shared input] EIF4E2, UBE2L6.
ARIH1 is functionally linked, without direction, to [shared input] EIF4A1, EIF4A2, EIF4A3, EIF4E, EIF4E3, EIF4G1, EIF4G2, EIF4G3.